Pathway: menaquinone biosynthesis
Organism: Rhizobium etli (strain ATCC 51251 / DSM 11541 / JCM 21823 / NBRC 15573 / CFN 42)

Class: Quinol/quinone metabolism

Sub-pathway: menaquinol from 1,4-dihydroxy-2-naphthoate
Step 2 of 2: Ubiquinone/menaquinone biosynthesis C-methyltransferase UbiE, gene ubiE (RHE_CH00354), UniProt Q2KDB0, EC 2.1.1.163, 2.1.1.201
  a 2-demethylmenaquinol + S-adenosyl-L-methionine = a menaquinol + S-adenosyl-L-homocysteine + H(+) [RHEA:42640]
  a 2-methoxy-6-(all-trans-polyprenyl)benzene-1,4-diol + S-adenosyl-L-methionine = a 5-methoxy-2-methyl-3-(all-trans-polyprenyl)benzene-1,4-diol + S-adenosyl-L-homocysteine + H(+) [RHEA:28286]
  Evidence for the pathway: by sequence model
